Reaction: 2 flaviolin (MNXM1372540) + 2 a reduced ferredoxin [iron-sulfur] cluster (MNXM169) + H(+) (MNXM1) + O2 (MNXM735438) = 2 an oxidized ferredoxin [iron-sulfur] cluster (MNXM178) + 3,3'-biflaviolin (MNXM4979) + 2 H2O (WATER)
Mass and charge balanced.

The same reaction in each source database:
- KEGG: 2 Flaviolin + 2 Reduced ferredoxin + 2 H+ + Oxygen <=> 3,3'-Biflaviolin + 2 Oxidized ferredoxin + 2 H2O
- MetaCyc: 2 flaviolin + 2 a reduced ferredoxin [iron-sulfur] cluster + dioxygen + 2 H+ => 3,3'-biflaviolin + 2 an oxidized ferredoxin [iron-sulfur] cluster + 2 H2O

Names: flaviolin,reduced ferredoxin:oxygen oxidoreductase; biflaviolin synthase
EC numbers: 1.14.19.69 (biflaviolin synthase)
Source identifiers: KEGG R08912, MetaCyc RXN-9932
MetaNetX MNXR151937
